Pathway: L-valine biosynthesis
Organism: Wolinella succinogenes (strain ATCC 29543 / DSM 1740 / CCUG 13145 / JCM 31913 / LMG 7466 / NCTC 11488 / FDC 602W) (Vibrio succinogenes)

Class: Amino-acid biosynthesis

Sub-pathway: L-valine from pyruvate
Step 2 of 4: Ketol-acid reductoisomerase (NADP(+)), gene ilvC (WS1878), UniProt Q7M851, EC 1.1.1.86
  (2R)-2,3-dihydroxy-3-methylbutanoate + NADP(+) = (2S)-2-acetolactate + NADPH + H(+) [RHEA:22068]
  (2R,3R)-2,3-dihydroxy-3-methylpentanoate + NADP(+) = (S)-2-ethyl-2-hydroxy-3-oxobutanoate + NADPH + H(+) [RHEA:13493]
  Cofactors: Mg(2+)
  Function: Involved in the biosynthesis of branched-chain amino acids (BCAA). Catalyzes an alkyl-migration followed by a ketol-acid reduction of (S)-2-acetolactate (S2AL) to yield (R)-2,3-dihydroxy-isovalerate. In the isomerase reaction, S2AL is rearranged via a Mg-dependent methyl migration to produce 3-hydroxy-3-methyl-2-ketobutyrate (HMKB). In the reductase reaction, this 2-ketoacid undergoes a metal-dependent reduction by NADPH to yield (R)-2,3-dihydroxy-isovalerate.
  Evidence for the pathway: by sequence model
Step 3 of 4: Dihydroxy-acid dehydratase, gene ilvD (WS0130), UniProt Q7MAN4, EC 4.2.1.9
  (2R)-2,3-dihydroxy-3-methylbutanoate => 3-methyl-2-oxobutanoate + H2O [RHEA:24809]
  (2R,3R)-2,3-dihydroxy-3-methylpentanoate => (S)-3-methyl-2-oxopentanoate + H2O [RHEA:27694]
  Cofactors: [2Fe-2S] cluster, Mg(2+)
  Function: Functions in the biosynthesis of branched-chain amino acids. Catalyzes the dehydration of (2R,3R)-2,3-dihydroxy-3-methylpentanoate (2,3-dihydroxy-3-methylvalerate) into 2-oxo-3-methylpentanoate (2-oxo-3-methylvalerate) and of (2R)-2,3-dihydroxy-3-methylbutanoate (2,3-dihydroxyisovalerate) into 2-oxo-3-methylbutanoate (2-oxoisovalerate), the penultimate precursor to L-isoleucine and L-valine, respectively.
  Evidence for the pathway: by sequence model
